DDA (cpd04044) in ModelSEED biochemistry

formula C14H9Cl2O2, charge -1, mass 279.0; SMILES O=C([O-])C(c1ccc(Cl)cc1)c1ccc(Cl)cc1; InChIKey YIOCIFXUGBYCJR-UHFFFAOYSA-M

Synonyms: Bis(4'-chlorophenyl)acetate

KEGG C06640

Formed in:
- H2O + DDOH => 5 H+ + DDA (rxn03565)
- DBP => DDA (rxn03776)
- CO + DDM => DDA (rxn31472)
Consumed in:
- H+ + DDA => CO2 + DDM (rxn03677, EC 4.1.1.-)